MOCS3 (molybdenum cofactor synthesis 3)
Signalling relations curated in SPIKE. Organism: Homo sapiens.

Interacts with: XRN2 (IP) [PMID 16189514]